Organism: Pseudomonas putida (strain ATCC 47054 / DSM 6125 / CFBP 8728 / NCIMB 11950 / KT2440)

Sub-pathway: N-acetyl-alpha-D-glucosamine 1-phosphate from alpha-D-glucosamine 6-phosphate (route II)
Step 2 of 2: Bifunctional protein GlmU, gene glmU (PP_5411), UniProt Q88BX6, EC 2.7.7.23, 2.3.1.157
  alpha-D-glucosamine 1-phosphate + acetyl-CoA = N-acetyl-alpha-D-glucosamine 1-phosphate + CoA + H(+) [RHEA:13725]
  N-acetyl-alpha-D-glucosamine 1-phosphate + UTP + H(+) = UDP-N-acetyl-alpha-D-glucosamine + diphosphate [RHEA:13509]
  Cofactors: Mg(2+)
  Location: Cytoplasm
  Evidence for the pathway: by sequence model

Sub-pathway: UDP-N-acetyl-alpha-D-glucosamine from N-acetyl-alpha-D-glucosamine 1-phosphate
Step 1 of 1: Bifunctional protein GlmU, gene glmU (PP_5411), UniProt Q88BX6, EC 2.7.7.23, 2.3.1.157
  alpha-D-glucosamine 1-phosphate + acetyl-CoA = N-acetyl-alpha-D-glucosamine 1-phosphate + CoA + H(+) [RHEA:13725]
  N-acetyl-alpha-D-glucosamine 1-phosphate + UTP + H(+) = UDP-N-acetyl-alpha-D-glucosamine + diphosphate [RHEA:13509]
  Cofactors: Mg(2+)
  Location: Cytoplasm
  Evidence for the pathway: by sequence model

Pathway: UDP-N-acetyl-alpha-D-glucosamine biosynthesis (nucleotide-sugar biosynthesis) in Pseudomonas putida (strain ATCC 47054 / DSM 6125 / CFBP 8728 / NCIMB 11950 / KT2440).
